Pathway: polypeptide chain elongation
Organism: Proteus mirabilis (strain HI4320)

Class: Protein biosynthesis

Member: Elongation factor P, gene efp (PMI2530), UniProt B4EXC9
  Location: Cytoplasm
  Function: Involved in peptide bond synthesis. Alleviates ribosome stalling that occurs when 3 or more consecutive Pro residues or the sequence PPG is present in a protein, possibly by augmenting the peptidyl transferase activity of the ribosome. Modification of Lys-34 is required for alleviation.
  Evidence for the pathway: by sequence model
Member: Elongation factor protein EfpL, gene efpL (PMI0835), UniProt B4ETA2
  Location: Cytoplasm
  Function: Involved in peptide bond synthesis. Alleviates ribosome stalling at di-proline-containing sequences; in rare cases stalled nascent peptides lacking di-Pro can also be rescued.
  Evidence for the pathway: by sequence model
